KIRREL1
Organism: Homo sapiens
Identifier: Q96J84
Protein name: Kin of IRRE-like protein 1

Regulation collected from pathway and interaction resources:
1. FYN (Tyrosine-protein kinase Fyn) activates (majority of sources) or inhibits KIRREL1 [NCI-PID, SIGNOR, Wang, iPTMnet; PMID 10504499, 12668668, 12846735, 15579503, 16543952, 18212058, 18258597]
2. KIRREL1 (Kin of IRRE-like protein 1) acts on KIRREL1 [Cellinker, HPRD; PMID 32589946, 12660326]
3. CDHR2 (Cadherin-related family member 2) acts on KIRREL1 [Cellinker; PMID 32589946]
4. CORIN (Atrial natriuretic peptide-converting enzyme) acts on KIRREL1 [Cellinker; PMID 32589946]
5. AR (Androgen receptor) regulates transcription of KIRREL1 [HTRIdb; PMID 20610535]
6. Phosphorylation at Tyr605 by FYN [SIGNOR; PMID 18258597]
7. Phosphorylation at Tyr606 by FYN [NCI-PID, SIGNOR; PMID 10504499, 12668668, 12846735, 15579503, 16543952, 18212058, 18258597]
8. Binding partners, no direction known: NPHS1 [BioGRID, HPRD, Wang; PMID 12660326, 12865409]; NPHS2 [HPRD, Wang; PMID 12424224]; TJP1 [HINT, HPRD, IntAct; PMID 12578837, 22262837, 12865409]

Intercellular roles and location: adhesion, cell adhesion, cell surface, intracellular, plasma membrane, plasma membrane transmembrane, transmembrane, transmembrane predicted
NetPath pathways: Epidermal growth factor receptor (EGFR); T Cell Receptor (TCR)